SQSTM1: pathway-derived functional interactions
Reactome functional interaction network. Organism: Homo sapiens.

SQSTM1 acts on [activation, catalysis] NFKB1, RELA.
SQSTM1 acts on [activation, same complex, shared input] IKBKB.
SQSTM1 acts on [activation] CHUK, ERC1, IKBKG.
SQSTM1 acts on [catalysis, same complex, shared input] ITGB3BP, RPS27A, UBA52, UBB, UBC.
SQSTM1 acts on [catalysis] NFKBIA.
SQSTM1 acts on and is inhibited (-) by [activation, inhibition, same complex, shared input] NTRK1.
SQSTM1 inhibits (-) [inhibition] NFE2L2.
SQSTM1 is acted on by [catalysis] TRIM21.
SQSTM1 is acted on by [expression control] CCNT2, MAFK.
SQSTM1 is functionally linked, without direction, to [same complex, same reaction, shared input] CUL3, KEAP1, RBX1.
SQSTM1 is functionally linked, without direction, to [same complex, shared input] ATG12, ATG5, ATM, IRAK1, MAP1LC3A, MAP1LC3B, MFN1, MFN2, MTERF3, NBR1, NGFR, PEX5, PRKCI, PRKCZ, RIPK1, RIPK2, SESN1, SESN2, TNF, TNFRSF1A, TOMM20, TRADD, TRAF2, TRAF6, VDAC1, VDAC2.
SQSTM1 is functionally linked, without direction, to [same complex] MAP3K3.
SQSTM1 is functionally linked, without direction, to [same reaction] AMER1, BRCA1, CDKN1A, DPP3, PALB2.
SQSTM1 is inhibited by (-) [inhibition, same complex, shared input] NGF.
SQSTM1 is inhibited by (-) [inhibition] IL1B.